Drd2-Gria1-Gria2 complex
Organism: Rattus norvegicus
Source: CORUM 5.0

Subunits:
1. Drd2
2. Gria1
3. Gria2